5-pentadecatrienyl resorcinol (cpd22617) in ModelSEED biochemistry

formula C21H30O2, charge 0, mass 314.0; SMILES C=CC/C=C\C/C=C\CCCCCCCc1cc(O)cc(O)c1; InChIKey OOXBEOHCOCMKAC-UTOQUPLUSA-N

Synonyms: (8Z,11Z)-5-(pentadeca-8,11,14-trien-1-yl)resorcinol; 5-(8Z,11Z,14-Pentadecatrienyl)resorcinol; 5-[(8Z,11Z)-pentadeca-8,11,14-trien-1-yl]benzene-1,3-diol; Cardol triene

MetaCyc CPD-10256; ChEBI 52680

Formed in:
- 3 H+ + 3 Malonyl-CoA + 16:3-delta9,12,15-CoA => 4 CoA + 4 CO2 + 5-pentadecatrienyl resorcinol (rxn25705, EC 2.3.1.-)
Consumed in:
- S-Adenosyl-L-methionine + 5-pentadecatrienyl resorcinol <=> S-Adenosyl-homocysteine + H+ + 5-pentadecatrienyl resorcinol-3-methyl ether (rxn25706, EC 2.1.1.-)